Single Cell Genome Amplification Accelerates Identification of the Apratoxin Biosynthetic Pathway from a Complex Microbial Assemblage
Single Cell Genome Amplification Accelerates Identification of the Apratoxin Biosynthetic Pathway from a Complex Microbial Assemblage. Rashel V. Grindberg, et al. PLoS One. 2011;6(4):e18565. PMC3075265, F4

(a) Micromanipulation to isolate single cells used as template in multiple displacement amplification (MDA) and partial genome sequencing, and (b) metagenomic DNA from cultured non-axenic L. bouillonii used to create a fosmid library for subsequent PCR screening.
